7alpha-hydroxy-5beta-cholestan-3-one (Homo sapiens): relations recorded in HumanCyc
These relations were computed from reaction records, so a cited paper may support only one of the underlying steps.

7alpha-hydroxy-5beta-cholestan-3-one is produced from 5beta-cholestane-3alpha,7alpha-diol [PMID 1554355, 1591235, 3459552].
7alpha-hydroxy-5beta-cholestan-3-one is used to produce 7alpha-hydroxycholest-4-en-3-one.